Reaction: (R)-lactate [side 1] + Na(+) [side 2] = (R)-lactate [side 2] + Na(+) [side 1]
Mass and charge balanced. Transport between compartments.
Compounds:
- (R)-lactate (MNXM1371362; chebi:16004), C3H5O3, charge -1, SMILES C[C@@H](O)C(=O)[O-]
- Na(+) (MNXM27; chebi:29101), Na, charge 1, SMILES [Na+]

The same reaction in each source database:
- SABIO-RK: Na+ [outside] + D-Lactate [inside] <=> Na+ [inside] + D-Lactate [outside]

Names: 15218

Source identifiers: SABIO-RK 15218#2
MetaNetX MNXR172987
